Enolase (gene ENO, UniProt Q9ZMS6, HMDBP13210); also called 2-phospho-D-glycerate hydro-lyase, 2-phosphoglycerate dehydratase

Organism: Helicobacter pylori J99
EC: 4.2.1.11
Specific function: Catalyzes the reversible conversion of 2-phosphoglycerate into phosphoenolpyruvate. It is essential for the degradation of carbohydrates via glycolysis.
Domains: Enolase_C (PF00113), Enolase_N (PF03952)

Pathways
Biosynthesis of amino acids (map01230); Biosynthesis of secondary metabolites (map01110); Carbon metabolism (map01200); glycolysis; Glycolysis / Gluconeogenesis (map00010); Methane metabolism (map00680); Microbial metabolism in diverse environments (map01120); RNA degradation (map03018)

Gene Ontology
Biological process: glycolysis
Cellular component: cell surface; extracellular region; phosphopyruvate hydratase complex
Molecular function: magnesium ion binding; phosphopyruvate hydratase activity

References
PMID 9923682